MNXR183912: beta-1,3-galactosyl-O-glycosyl-glycoprotein beta-1,3-N-acetylglucosaminyltransferase

Reaction: UDP (MNXM1102128) + H(+) (MNXM1) + N-ACETYL-ETCETERA-GALACTOSAMINYL-R (MNXM587394) = UDP-N-acetyl-alpha-D-glucosamine (MNXM1104529) + Core2 (MNXM744296)
Mass and charge balanced.
Compounds:
- UDP (MNXM1102128; chebi:58223), C9H11N2O12P2, charge -3, SMILES O=C1C=CN([C@@H]2O[C@H](COP(=O)([O-])OP(=O)([O-])[O-])[C@@H](O)[C@H]2O)C(=O)N1
- H(+) (MNXM1; mnx:PROTON), H, charge 1, SMILES [H+]
- N-ACETYL-ETCETERA-GALACTOSAMINYL-R (MNXM587394; seedM:cpd27564), C33H54N4O22*3, charge 1, SMILES [*][NH2+][C@H](C([*])=O)C([*])O[C@H]1O[C@H](CO[C@@H]2O[C@H](CO)[C@@H](O)[C@H](O)[C@H]2NC(C)=O)[C@H](O)[C@H](O[C@@H]2O[C@H](CO)[C@H](O)[C@H](O[C@@H]3O[C@H](CO)[C@@H](O)[C@H](O)[C@H]3NC(C)=O)[C@H]2O)[C@H]1NC(C)=O
- UDP-N-acetyl-alpha-D-glucosamine (MNXM1104529; chebi:57705), C17H25N3O17P2, charge -2, SMILES CC(=O)N[C@H]1[C@@H](OP(=O)([O-])OP(=O)([O-])OC[C@H]2O[C@@H](N3C=CC(=O)NC3=O)[C@H](O)[C@@H]2O)O[C@H](CO)[C@@H](O)[C@@H]1O
- Core2 (MNXM744296; seedM:cpd36802), C25H41N3O17*3, charge 1, SMILES [*][NH2+][C@H](C([*])=O)C([*])O[C@H]1O[C@H](CO[C@@H]2O[C@H](CO)[C@@H](O)[C@H](O)[C@H]2NC(C)=O)[C@H](O)[C@H](O[C@@H]2O[C@H](CO)[C@H](O)[C@H](O)[C@H]2O)[C@H]1NC(C)=O
EC numbers: 2.4.1.146 (beta-1,3-galactosyl-O-glycosyl-glycoprotein beta-1,3-N-acetylglucosaminyltransferase)

The same reaction in each source database:
- ModelSEED rxn41203: UDP-N-acetylglucosamine + Core2 = UDP + N-ACETYL-ETCETERA-GALACTOSAMINYL-R
